Reaction: CHITIN + H2O = 2 Chitodextrins
Not balanced or not checked.

The same reaction in each source database:
- ModelSEED: H2O + CHITIN = 2 Chitodextrins

Names: chitinase
EC numbers: 3.2.1.14 (chitinase)
Source identifiers: ModelSEED rxn44069
MetaNetX MNXR185517
